MNXR120736: reaction in the MetaNetX namespace

Reaction: a PhsC non-ribosomal peptide synthase + N-acetyldemethylphosphinothricyl-L-alanyl-L-leucine + H(+) = N-acetyldemethylphosphinothricinyl-L-alanyl-L-leucyl-[PhsC non-ribosomal peptide synthase] + H2O
Mass and charge balanced.
Compounds:
- a PhsC non-ribosomal peptide synthase (MNXM163263; metacycM:PhsC), C14H25N3O8PS*2, charge -1, SMILES [*]N[C@@H](COP(=O)([O-])OCC(C)(C)[C@@H](O)C(=O)NCCC(=O)NCCS)C([*])=O
- N-acetyldemethylphosphinothricyl-L-alanyl-L-leucine (MNXM164947; metacycM:CPD-18589), C15H26N3O7P, charge -2, SMILES CC(=O)N[C@@H](CC[PH](=O)[O-])C(=O)N[C@@H](C)C(=O)N[C@@H](CC(C)C)C(=O)[O-]
- H(+) (MNXM1; mnx:PROTON), H, charge 1, SMILES [H+]
- N-acetyldemethylphosphinothricinyl-L-alanyl-L-leucyl-[PhsC non-ribosomal peptide synthase] (MNXM164946; metacycM:AcDMPT-L-Alanyl-L-Leucyl-PhsC), C29H50N6O14P2S*2, charge -2, SMILES [*]N[C@@H](COP(=O)([O-])OCC(C)(C)[C@@H](O)C(=O)NCCC(=O)NCCSC(=O)[C@H](CC(C)C)NC(=O)[C@H](C)NC(=O)[C@H](CC[PH](=O)[O-])NC(C)=O)C([*])=O
- H2O (WATER; mnx:WATER), H2O, charge 0, SMILES [H]O[H]
EC numbers: 3.1.2

The same reaction in each source database:
- MetaCyc RXN-17196: N-acetyldemethylphosphinothricinyl-L-alanyl-L-leucyl-[PhsC non-ribosomal peptide synthase] + H2O => N-acetyldemethylphosphinothricyl-L-alanyl-L-leucine + a PhsC non-ribosomal peptide synthase + H+
